HIRIP3 (Homo sapiens): relations recorded in Comparative Toxicogenomics Database
This database curates links between chemicals and genes. Its gene-to-gene pairs are inferred by rule, often only because both genes are linked to the same chemical, so the cited papers may not show a direct effect.

HIRIP3 has its expression controlled by INS [PMID 28628672].
HIRIP3 has its state changed by OGA.
HIRIP3 is affected by 17beta-estradiol [PMID 19167446]; 2,3,7,8-tetrachlorodibenzodioxine [PMID 21570461, 22574217]; 3-isobutyl-1-methyl-7H-xanthine [PMID 28628672]; Enterolactone [PMID 19167446]; FR900359 [PMID 37730182]; Lactic Acid [PMID 30851411]; Resveratrol [PMID 19167446]; Selenium [PMID 19244175]; acrylamide [PMID 32763439]; aflatoxin B1 [PMID 27153756]; aristolochic acid A [PMID 33212167]; atrazine [PMID 22378314]; benzo[a]pyrene [PMID 27901495]; bisphenol A [PMID 28628672, 29275510, 30816183, 32528016]; butan-1-ol [PMID 29432896]; caffeine [PMID 35688186]; calcitriol [PMID 21592394]; coumarin [PMID 35688186]; coumestrol [PMID 19167446]; cyclosporin A [PMID 25562108]; dexamethasone [PMID 28628672]; enzyme inhibitor [PMID 23301498]; indometacin [PMID 28628672]; isobutanol [PMID 29432896]; ivermectin [PMID 32959892].
HIRIP3 is affected by methyl methanesulfonate [PMID 23649840]; methylmercury chloride [PMID 28001369]; potassium dichromate [PMID 23718831]; propanal [PMID 26079696]; ribonucleotide; sunitinib [PMID 31533062]; testosterone [PMID 21592394]; tunicamycin [PMID 29453283]; valproic acid [PMID 20546886, 28001369, 29154799].